# probable short-chain dehydrogenase (PA1379)

Organism: Pseudomonas aeruginosa PAO1
General function: metabolic process
Specific function: oxidoreductase activity